Organism: Campylobacter fetus subsp. fetus (strain 82-40)

Sub-pathway: dUMP from dCTP (dUTP route)
Step 1 of 2: dCTP deaminase, gene dcd (CFF8240_1566), UniProt A0RR66, EC 3.5.4.13
  dCTP + H2O + H(+) = dUTP + NH4(+) [RHEA:22680]
  Evidence for the pathway: by sequence model

Pathway: dUMP biosynthesis (pyrimidine metabolism) in Campylobacter fetus subsp. fetus (strain 82-40).
